G6pd2 (glucose-6-phosphate dehydrogenase 2)
Mus musculus, PhosphoSitePlus regulatory sites

Protein type: EC 1.1.1.49; Oxidoreductase
UniProt: P97324

Modified sites with a known effect (1):
- T10 phosphorylation: EQVTLSRtQVCGILR | function: enzymatic activity, induced | process: carcinogenesis, induced; cell growth, induced | PMID 32259365
